2-(1H-indazol-4-yl)-6-(4-methanesulfonylpiperazin-1-ylmethyl)-4-morpholin-4-ylthieno(3,2-d)pyrimidine (part 1 of 6)
Homo sapiens, Comparative Toxicogenomics Database, MeSH C532162

2-(1H-indazol-4-yl)-6-(4-methanesulfonylpiperazin-1-ylmethyl)-4-morpholin-4-ylthieno(3,2-d)pyrimidine results in decreased phosphorylation of protein:
- BAD, EIF4EBP1 (PMID 21051136)
- CDK1, SGK3 (PMID 20826841)
- GSK3B, RPS6KB1 (PMID 19584227)
- AKT1 (PMID 18754654)
- AKT1S1 (PMID 20103642)
- EIF4B (PMID 22101421)
- FOXO3 (PMID 23318440)
- RPS6 (PMID 19411071)

2-(1H-indazol-4-yl)-6-(4-methanesulfonylpiperazin-1-ylmethyl)-4-morpholin-4-ylthieno(3,2-d)pyrimidine results in decreased expression of protein:
- CA9, HIF1A, LDHA, SLC2A1 (PMID 21994956)
- BCL2, CCNE1 (PMID 22101421)
- CCNB1, CCND1 (PMID 20826841)
- BCL2L11 (PMID 27634878)
- MCL1 (PMID 23136191)
- MYC (PMID 23318440)

2-(1H-indazol-4-yl)-6-(4-methanesulfonylpiperazin-1-ylmethyl)-4-morpholin-4-ylthieno(3,2-d)pyrimidine results in increased expression of mRNA:
- ATOSA, CCNG2, ERBB3, MET, PIK3IP1, YPEL2 (PMID 23136191)
- BCL2L11 (PMID 22084396)
- TFEB (PMID 23000516)

2-(1H-indazol-4-yl)-6-(4-methanesulfonylpiperazin-1-ylmethyl)-4-morpholin-4-ylthieno(3,2-d)pyrimidine results in increased expression of protein:
- BAD, CDKN1A, CDKN1B, TP53 (PMID 22101421)
- CTSB, LAMP1 (PMID 23000516)
- BCL2L11 (PMID 23318440)

2-(1H-indazol-4-yl)-6-(4-methanesulfonylpiperazin-1-ylmethyl)-4-morpholin-4-ylthieno(3,2-d)pyrimidine results in decreased activity of protein:
- NTRK1, PIK3CD (PMID 18754654)
- ABCB11 (PMID 23956101)
- MTOR (PMID 23036488)

2-(1H-indazol-4-yl)-6-(4-methanesulfonylpiperazin-1-ylmethyl)-4-morpholin-4-ylthieno(3,2-d)pyrimidine results in increased activity of protein:
- MAPK1, MAPK3 (PMID 22801959)
- CASP3 (PMID 23300809)

2-(1H-indazol-4-yl)-6-(4-methanesulfonylpiperazin-1-ylmethyl)-4-morpholin-4-ylthieno(3,2-d)pyrimidine results in increased cleavage of protein:
- CASP3, PARP1 (PMID 19411071)
- CASP9 (PMID 23318440)

2-(1H-indazol-4-yl)-6-(4-methanesulfonylpiperazin-1-ylmethyl)-4-morpholin-4-ylthieno(3,2-d)pyrimidine affects the activity of protein:
- PIK3CB, PIK3CG (PMID 18754654)

2-(1H-indazol-4-yl)-6-(4-methanesulfonylpiperazin-1-ylmethyl)-4-morpholin-4-ylthieno(3,2-d)pyrimidine results in increased expression of protein alternative form:
- BCL2L11 (PMID 22084396)

2-(1H-indazol-4-yl)-6-(4-methanesulfonylpiperazin-1-ylmethyl)-4-morpholin-4-ylthieno(3,2-d)pyrimidine results in increased phosphorylation of protein:
- ERBB3 (PMID 19509167)

2-(1H-indazol-4-yl)-6-(4-methanesulfonylpiperazin-1-ylmethyl)-4-morpholin-4-ylthieno(3,2-d)pyrimidine results in decreased activity of protein mutant form:
- PIK3CA (PMID 18754654)

Interactions in context:
- [PIK3CA gene mutant form results in increased susceptibility to 2-(1H-indazol-4-yl)-6-(4-methanesulfonylpiperazin-1-ylmethyl)-4-morpholin-4-ylthieno(3,2-d)pyrimidine] which results in increased expression of ABCA1 mRNA (PMID 20453058)
- [PIK3CA gene mutant form results in increased susceptibility to 2-(1H-indazol-4-yl)-6-(4-methanesulfonylpiperazin-1-ylmethyl)-4-morpholin-4-ylthieno(3,2-d)pyrimidine] which results in increased expression of ABCA12 mRNA (PMID 20453058)
- ABCB1 protein affects the transport of 2-(1H-indazol-4-yl)-6-(4-methanesulfonylpiperazin-1-ylmethyl)-4-morpholin-4-ylthieno(3,2-d)pyrimidine (PMID 20522663)
- Elacridar inhibits the reaction [ABCB1 protein affects the transport of 2-(1H-indazol-4-yl)-6-(4-methanesulfonylpiperazin-1-ylmethyl)-4-morpholin-4-ylthieno(3,2-d)pyrimidine] (PMID 20522663)
- [PIK3CA gene mutant form results in increased susceptibility to 2-(1H-indazol-4-yl)-6-(4-methanesulfonylpiperazin-1-ylmethyl)-4-morpholin-4-ylthieno(3,2-d)pyrimidine] which results in increased expression of ABCC5 mRNA (PMID 20453058)
- [PIK3CA gene mutant form results in increased susceptibility to 2-(1H-indazol-4-yl)-6-(4-methanesulfonylpiperazin-1-ylmethyl)-4-morpholin-4-ylthieno(3,2-d)pyrimidine] which results in decreased expression of ABCF2 mRNA (PMID 20453058)
- [PIK3CA gene mutant form results in increased susceptibility to 2-(1H-indazol-4-yl)-6-(4-methanesulfonylpiperazin-1-ylmethyl)-4-morpholin-4-ylthieno(3,2-d)pyrimidine] which results in decreased expression of ABHD15 mRNA (PMID 20453058)
- [PIK3CA gene mutant form results in increased susceptibility to 2-(1H-indazol-4-yl)-6-(4-methanesulfonylpiperazin-1-ylmethyl)-4-morpholin-4-ylthieno(3,2-d)pyrimidine] which results in increased expression of ABI1 mRNA (PMID 20453058)
- [PIK3CA gene mutant form results in increased susceptibility to 2-(1H-indazol-4-yl)-6-(4-methanesulfonylpiperazin-1-ylmethyl)-4-morpholin-4-ylthieno(3,2-d)pyrimidine] which results in increased expression of ACBD5 mRNA (PMID 20453058)
- [PIK3CA gene mutant form results in increased susceptibility to 2-(1H-indazol-4-yl)-6-(4-methanesulfonylpiperazin-1-ylmethyl)-4-morpholin-4-ylthieno(3,2-d)pyrimidine] which results in increased expression of ACOT6 mRNA (PMID 20453058)
- [PIK3CA gene mutant form results in increased susceptibility to 2-(1H-indazol-4-yl)-6-(4-methanesulfonylpiperazin-1-ylmethyl)-4-morpholin-4-ylthieno(3,2-d)pyrimidine] which results in decreased expression of ACOX2 mRNA (PMID 20453058)
- [PIK3CA gene mutant form results in increased susceptibility to 2-(1H-indazol-4-yl)-6-(4-methanesulfonylpiperazin-1-ylmethyl)-4-morpholin-4-ylthieno(3,2-d)pyrimidine] which results in increased expression of ACSL1 mRNA (PMID 20453058)
- [PIK3CA gene mutant form results in increased susceptibility to 2-(1H-indazol-4-yl)-6-(4-methanesulfonylpiperazin-1-ylmethyl)-4-morpholin-4-ylthieno(3,2-d)pyrimidine] which results in decreased expression of ADCY3 mRNA (PMID 20453058)
- [PIK3CA gene mutant form results in increased susceptibility to 2-(1H-indazol-4-yl)-6-(4-methanesulfonylpiperazin-1-ylmethyl)-4-morpholin-4-ylthieno(3,2-d)pyrimidine] which results in decreased expression of ADRM1 mRNA (PMID 20453058)
- [PIK3CA gene mutant form results in increased susceptibility to 2-(1H-indazol-4-yl)-6-(4-methanesulfonylpiperazin-1-ylmethyl)-4-morpholin-4-ylthieno(3,2-d)pyrimidine] which results in increased expression of AFF3 mRNA (PMID 20453058)
- [PIK3CA gene mutant form results in increased susceptibility to 2-(1H-indazol-4-yl)-6-(4-methanesulfonylpiperazin-1-ylmethyl)-4-morpholin-4-ylthieno(3,2-d)pyrimidine] which results in decreased expression of AGO2 mRNA (PMID 20453058)
- [PIK3CA gene mutant form results in increased susceptibility to 2-(1H-indazol-4-yl)-6-(4-methanesulfonylpiperazin-1-ylmethyl)-4-morpholin-4-ylthieno(3,2-d)pyrimidine] which results in increased expression of AHNAK2 mRNA (PMID 20453058)
- [PIK3CA gene mutant form results in increased susceptibility to 2-(1H-indazol-4-yl)-6-(4-methanesulfonylpiperazin-1-ylmethyl)-4-morpholin-4-ylthieno(3,2-d)pyrimidine] which results in increased expression of AKAP9 mRNA (PMID 20453058)
- 2-(1H-indazol-4-yl)-6-(4-methanesulfonylpiperazin-1-ylmethyl)-4-morpholin-4-ylthieno(3,2-d)pyrimidine affects the reaction [Oxygen deficiency results in increased phosphorylation of AKT1 protein] (PMID 23036488)
- 2-(1H-indazol-4-yl)-6-(4-methanesulfonylpiperazin-1-ylmethyl)-4-morpholin-4-ylthieno(3,2-d)pyrimidine inhibits the reaction [Doxorubicin results in increased phosphorylation of AKT1 protein] (PMID 20826841)
- 2-(1H-indazol-4-yl)-6-(4-methanesulfonylpiperazin-1-ylmethyl)-4-morpholin-4-ylthieno(3,2-d)pyrimidine inhibits the reaction [EGF protein results in increased phosphorylation of AKT1 protein] (PMID 20103642, 20826841, 23300058)
- 2-(1H-indazol-4-yl)-6-(4-methanesulfonylpiperazin-1-ylmethyl)-4-morpholin-4-ylthieno(3,2-d)pyrimidine inhibits the reaction [[IL6 protein co-treated with IGF1 protein] results in increased phosphorylation of AKT1 protein] (PMID 23318440)
- 2-(1H-indazol-4-yl)-6-(4-methanesulfonylpiperazin-1-ylmethyl)-4-morpholin-4-ylthieno(3,2-d)pyrimidine inhibits the reaction [lysophosphatidic acid results in increased phosphorylation of AKT1 protein] (PMID 20103642)
- 2-(1H-indazol-4-yl)-6-(4-methanesulfonylpiperazin-1-ylmethyl)-4-morpholin-4-ylthieno(3,2-d)pyrimidine inhibits the reaction [TNF protein results in increased phosphorylation of AKT1 protein] (PMID 22556157)
- 2-(1H-indazol-4-yl)-6-(4-methanesulfonylpiperazin-1-ylmethyl)-4-morpholin-4-ylthieno(3,2-d)pyrimidine promotes the reaction [Sorafenib results in decreased phosphorylation of AKT1 protein] (PMID 23036488)
- AKT1 protein modified form results in decreased susceptibility to 2-(1H-indazol-4-yl)-6-(4-methanesulfonylpiperazin-1-ylmethyl)-4-morpholin-4-ylthieno(3,2-d)pyrimidine (PMID 22653967)
- [ERBB2 gene mutant form results in increased susceptibility to 2-(1H-indazol-4-yl)-6-(4-methanesulfonylpiperazin-1-ylmethyl)-4-morpholin-4-ylthieno(3,2-d)pyrimidine] which results in decreased phosphorylation of AKT1 protein (PMID 20453058)
- NRG1 protein affects the reaction [2-(1H-indazol-4-yl)-6-(4-methanesulfonylpiperazin-1-ylmethyl)-4-morpholin-4-ylthieno(3,2-d)pyrimidine results in decreased phosphorylation of AKT1 protein] (PMID 19509167)
- Oxygen deficiency affects the reaction [2-(1H-indazol-4-yl)-6-(4-methanesulfonylpiperazin-1-ylmethyl)-4-morpholin-4-ylthieno(3,2-d)pyrimidine promotes the reaction [Sorafenib results in decreased phosphorylation of AKT1 protein]] (PMID 23036488)
- [Oxygen deficiency results in increased phosphorylation of AKT1 protein] which affects the susceptibility to 2-(1H-indazol-4-yl)-6-(4-methanesulfonylpiperazin-1-ylmethyl)-4-morpholin-4-ylthieno(3,2-d)pyrimidine (PMID 23036488)
- [PDK1 protein binds to AKT1 protein] which results in decreased susceptibility to 2-(1H-indazol-4-yl)-6-(4-methanesulfonylpiperazin-1-ylmethyl)-4-morpholin-4-ylthieno(3,2-d)pyrimidine (PMID 20361045)
- [PIK3CA gene mutant form results in increased susceptibility to 2-(1H-indazol-4-yl)-6-(4-methanesulfonylpiperazin-1-ylmethyl)-4-morpholin-4-ylthieno(3,2-d)pyrimidine] which results in decreased phosphorylation of AKT1 protein (PMID 20453058)
- [PTEN gene mutant form results in increased susceptibility to 2-(1H-indazol-4-yl)-6-(4-methanesulfonylpiperazin-1-ylmethyl)-4-morpholin-4-ylthieno(3,2-d)pyrimidine] which results in decreased phosphorylation of AKT1 protein (PMID 20453058)
- U 0126 promotes the reaction [2-(1H-indazol-4-yl)-6-(4-methanesulfonylpiperazin-1-ylmethyl)-4-morpholin-4-ylthieno(3,2-d)pyrimidine results in decreased phosphorylation of AKT1 protein] (PMID 22101421)
- Vx-11e inhibits the reaction [2-(1H-indazol-4-yl)-6-(4-methanesulfonylpiperazin-1-ylmethyl)-4-morpholin-4-ylthieno(3,2-d)pyrimidine results in decreased phosphorylation of AKT1 protein] (PMID 27634878)
- [PIK3CA gene mutant form results in increased susceptibility to 2-(1H-indazol-4-yl)-6-(4-methanesulfonylpiperazin-1-ylmethyl)-4-morpholin-4-ylthieno(3,2-d)pyrimidine] which results in decreased expression of AMD1 mRNA (PMID 20453058)
- [PIK3CA gene mutant form results in increased susceptibility to 2-(1H-indazol-4-yl)-6-(4-methanesulfonylpiperazin-1-ylmethyl)-4-morpholin-4-ylthieno(3,2-d)pyrimidine] which results in increased expression of ANKRA2 mRNA (PMID 20453058)
- [PIK3CA gene mutant form results in increased susceptibility to 2-(1H-indazol-4-yl)-6-(4-methanesulfonylpiperazin-1-ylmethyl)-4-morpholin-4-ylthieno(3,2-d)pyrimidine] which results in increased expression of ANKRD12 mRNA (PMID 20453058)
- [PIK3CA gene mutant form results in increased susceptibility to 2-(1H-indazol-4-yl)-6-(4-methanesulfonylpiperazin-1-ylmethyl)-4-morpholin-4-ylthieno(3,2-d)pyrimidine] which results in decreased expression of ANKRD52 mRNA (PMID 20453058)
- 2-(1H-indazol-4-yl)-6-(4-methanesulfonylpiperazin-1-ylmethyl)-4-morpholin-4-ylthieno(3,2-d)pyrimidine binds to and results in decreased activity of AR protein (PMID 25752796)
- [PIK3CA gene mutant form results in increased susceptibility to 2-(1H-indazol-4-yl)-6-(4-methanesulfonylpiperazin-1-ylmethyl)-4-morpholin-4-ylthieno(3,2-d)pyrimidine] which results in increased expression of ARAF mRNA (PMID 20453058)
- [PIK3CA gene mutant form results in increased susceptibility to 2-(1H-indazol-4-yl)-6-(4-methanesulfonylpiperazin-1-ylmethyl)-4-morpholin-4-ylthieno(3,2-d)pyrimidine] which results in increased expression of AREG mRNA (PMID 20453058)
- [PIK3CA gene mutant form results in increased susceptibility to 2-(1H-indazol-4-yl)-6-(4-methanesulfonylpiperazin-1-ylmethyl)-4-morpholin-4-ylthieno(3,2-d)pyrimidine] which results in increased expression of ARHGAP15 mRNA (PMID 20453058)
- [PIK3CA gene mutant form results in increased susceptibility to 2-(1H-indazol-4-yl)-6-(4-methanesulfonylpiperazin-1-ylmethyl)-4-morpholin-4-ylthieno(3,2-d)pyrimidine] which results in increased expression of ARID5B mRNA (PMID 20453058)
- [PIK3CA gene mutant form results in increased susceptibility to 2-(1H-indazol-4-yl)-6-(4-methanesulfonylpiperazin-1-ylmethyl)-4-morpholin-4-ylthieno(3,2-d)pyrimidine] which results in increased expression of ARL8B mRNA (PMID 20453058)
- [PIK3CA gene mutant form results in increased susceptibility to 2-(1H-indazol-4-yl)-6-(4-methanesulfonylpiperazin-1-ylmethyl)-4-morpholin-4-ylthieno(3,2-d)pyrimidine] which results in increased expression of ARMCX1 mRNA (PMID 20453058)
- [PIK3CA gene mutant form results in increased susceptibility to 2-(1H-indazol-4-yl)-6-(4-methanesulfonylpiperazin-1-ylmethyl)-4-morpholin-4-ylthieno(3,2-d)pyrimidine] which results in decreased expression of ARPC5L mRNA (PMID 20453058)
- [PIK3CA gene mutant form results in increased susceptibility to 2-(1H-indazol-4-yl)-6-(4-methanesulfonylpiperazin-1-ylmethyl)-4-morpholin-4-ylthieno(3,2-d)pyrimidine] which results in increased expression of ARRDC3 mRNA (PMID 20453058)
- [PIK3CA gene mutant form results in increased susceptibility to 2-(1H-indazol-4-yl)-6-(4-methanesulfonylpiperazin-1-ylmethyl)-4-morpholin-4-ylthieno(3,2-d)pyrimidine] which results in increased expression of ATG14 mRNA (PMID 20453058)
- [PIK3CA gene mutant form results in increased susceptibility to 2-(1H-indazol-4-yl)-6-(4-methanesulfonylpiperazin-1-ylmethyl)-4-morpholin-4-ylthieno(3,2-d)pyrimidine] which results in increased expression of ATG2B mRNA (PMID 20453058)
- [PIK3CA gene mutant form results in increased susceptibility to 2-(1H-indazol-4-yl)-6-(4-methanesulfonylpiperazin-1-ylmethyl)-4-morpholin-4-ylthieno(3,2-d)pyrimidine] which results in increased expression of ATOSA mRNA (PMID 20453058)
- [PIK3CA gene mutant form results in increased susceptibility to 2-(1H-indazol-4-yl)-6-(4-methanesulfonylpiperazin-1-ylmethyl)-4-morpholin-4-ylthieno(3,2-d)pyrimidine] which results in increased expression of ATP6V1C1 mRNA (PMID 20453058)
- [PIK3CA gene mutant form results in increased susceptibility to 2-(1H-indazol-4-yl)-6-(4-methanesulfonylpiperazin-1-ylmethyl)-4-morpholin-4-ylthieno(3,2-d)pyrimidine] which results in increased expression of ATP8A1 mRNA (PMID 20453058)
- [PIK3CA gene mutant form results in increased susceptibility to 2-(1H-indazol-4-yl)-6-(4-methanesulfonylpiperazin-1-ylmethyl)-4-morpholin-4-ylthieno(3,2-d)pyrimidine] which results in increased expression of ATP8B1 mRNA (PMID 20453058)
- [PIK3CA gene mutant form results in increased susceptibility to 2-(1H-indazol-4-yl)-6-(4-methanesulfonylpiperazin-1-ylmethyl)-4-morpholin-4-ylthieno(3,2-d)pyrimidine] which results in increased expression of ATXN3 mRNA (PMID 20453058)
- [PIK3CA gene mutant form results in increased susceptibility to 2-(1H-indazol-4-yl)-6-(4-methanesulfonylpiperazin-1-ylmethyl)-4-morpholin-4-ylthieno(3,2-d)pyrimidine] which results in decreased expression of AUNIP mRNA (PMID 20453058)
- [PIK3CA gene mutant form results in increased susceptibility to 2-(1H-indazol-4-yl)-6-(4-methanesulfonylpiperazin-1-ylmethyl)-4-morpholin-4-ylthieno(3,2-d)pyrimidine] which results in decreased expression of B3GALNT1 mRNA (PMID 20453058)
- [PIK3CA gene mutant form results in increased susceptibility to 2-(1H-indazol-4-yl)-6-(4-methanesulfonylpiperazin-1-ylmethyl)-4-morpholin-4-ylthieno(3,2-d)pyrimidine] which results in decreased expression of B4GALT2 mRNA (PMID 20453058)
- [PIK3CA gene mutant form results in increased susceptibility to 2-(1H-indazol-4-yl)-6-(4-methanesulfonylpiperazin-1-ylmethyl)-4-morpholin-4-ylthieno(3,2-d)pyrimidine] which results in increased expression of BACH1 mRNA (PMID 20453058)
- 2-(1H-indazol-4-yl)-6-(4-methanesulfonylpiperazin-1-ylmethyl)-4-morpholin-4-ylthieno(3,2-d)pyrimidine promotes the reaction [ETP-45299 results in decreased phosphorylation of BAD protein] (PMID 21051136)
- [U 0126 co-treated with 2-(1H-indazol-4-yl)-6-(4-methanesulfonylpiperazin-1-ylmethyl)-4-morpholin-4-ylthieno(3,2-d)pyrimidine] results in increased expression of BAD protein (PMID 22101421)
- [2-(1H-indazol-4-yl)-6-(4-methanesulfonylpiperazin-1-ylmethyl)-4-morpholin-4-ylthieno(3,2-d)pyrimidine co-treated with Betulinic Acid analog] results in increased activity of BAX protein (PMID 23000516)
- 2-(1H-indazol-4-yl)-6-(4-methanesulfonylpiperazin-1-ylmethyl)-4-morpholin-4-ylthieno(3,2-d)pyrimidine inhibits the reaction [Estradiol results in decreased expression of BAX protein] (PMID 33484789)
- 2-(1H-indazol-4-yl)-6-(4-methanesulfonylpiperazin-1-ylmethyl)-4-morpholin-4-ylthieno(3,2-d)pyrimidine inhibits the reaction [N-(2,3-dichloro-4-hydroxyphenyl)-1-methylcyclohexanecarboxamide results in decreased expression of BAX protein] (PMID 33484789)
- CA 074 methyl ester inhibits the reaction [[2-(1H-indazol-4-yl)-6-(4-methanesulfonylpiperazin-1-ylmethyl)-4-morpholin-4-ylthieno(3,2-d)pyrimidine co-treated with Betulinic Acid analog] results in increased activity of BAX protein] (PMID 23000516)
- [Fulvestrant co-treated with 2-(1H-indazol-4-yl)-6-(4-methanesulfonylpiperazin-1-ylmethyl)-4-morpholin-4-ylthieno(3,2-d)pyrimidine] inhibits the reaction [Estradiol results in decreased expression of BAX protein] (PMID 33484789)
- [Fulvestrant co-treated with 2-(1H-indazol-4-yl)-6-(4-methanesulfonylpiperazin-1-ylmethyl)-4-morpholin-4-ylthieno(3,2-d)pyrimidine] inhibits the reaction [N-(2,3-dichloro-4-hydroxyphenyl)-1-methylcyclohexanecarboxamide results in decreased expression of BAX protein] (PMID 33484789)
- [PIK3CA gene mutant form results in increased susceptibility to 2-(1H-indazol-4-yl)-6-(4-methanesulfonylpiperazin-1-ylmethyl)-4-morpholin-4-ylthieno(3,2-d)pyrimidine] which results in increased expression of BAZ2B mRNA (PMID 20453058)
- 2-(1H-indazol-4-yl)-6-(4-methanesulfonylpiperazin-1-ylmethyl)-4-morpholin-4-ylthieno(3,2-d)pyrimidine promotes the reaction [U 0126 results in decreased expression of BCL2 protein] (PMID 22101421)
- [Fulvestrant co-treated with 2-(1H-indazol-4-yl)-6-(4-methanesulfonylpiperazin-1-ylmethyl)-4-morpholin-4-ylthieno(3,2-d)pyrimidine] inhibits the reaction [Estradiol results in increased expression of BCL2 protein] (PMID 33484789)
- U 0126 promotes the reaction [2-(1H-indazol-4-yl)-6-(4-methanesulfonylpiperazin-1-ylmethyl)-4-morpholin-4-ylthieno(3,2-d)pyrimidine results in decreased expression of BCL2 protein] (PMID 22101421)
- [2-(1H-indazol-4-yl)-6-(4-methanesulfonylpiperazin-1-ylmethyl)-4-morpholin-4-ylthieno(3,2-d)pyrimidine co-treated with cobimetinib] results in decreased phosphorylation of BCL2L11 protein alternative form (PMID 22084396)
- 2-(1H-indazol-4-yl)-6-(4-methanesulfonylpiperazin-1-ylmethyl)-4-morpholin-4-ylthieno(3,2-d)pyrimidine promotes the reaction [cobimetinib results in increased expression of BCL2L11 protein] (PMID 22084396)
- 2-(1H-indazol-4-yl)-6-(4-methanesulfonylpiperazin-1-ylmethyl)-4-morpholin-4-ylthieno(3,2-d)pyrimidine promotes the reaction [cobimetinib results in increased expression of BCL2L11 protein alternative form] (PMID 22084396)
- BCL2L11 results in increased susceptibility to 2-(1H-indazol-4-yl)-6-(4-methanesulfonylpiperazin-1-ylmethyl)-4-morpholin-4-ylthieno(3,2-d)pyrimidine (PMID 22084396)
- cobimetinib promotes the reaction [2-(1H-indazol-4-yl)-6-(4-methanesulfonylpiperazin-1-ylmethyl)-4-morpholin-4-ylthieno(3,2-d)pyrimidine results in increased expression of BCL2L11 protein alternative form] (PMID 22084396)
- [Sorafenib co-treated with 2-(1H-indazol-4-yl)-6-(4-methanesulfonylpiperazin-1-ylmethyl)-4-morpholin-4-ylthieno(3,2-d)pyrimidine] results in increased expression of BCL2L11 protein (PMID 23036488)
- [PIK3CA gene mutant form results in increased susceptibility to 2-(1H-indazol-4-yl)-6-(4-methanesulfonylpiperazin-1-ylmethyl)-4-morpholin-4-ylthieno(3,2-d)pyrimidine] which results in increased expression of BCL6 mRNA (PMID 20453058)
- [PIK3CA gene mutant form results in increased susceptibility to 2-(1H-indazol-4-yl)-6-(4-methanesulfonylpiperazin-1-ylmethyl)-4-morpholin-4-ylthieno(3,2-d)pyrimidine] which results in increased expression of BCLAF1 mRNA (PMID 20453058)
- [PIK3CA gene mutant form results in increased susceptibility to 2-(1H-indazol-4-yl)-6-(4-methanesulfonylpiperazin-1-ylmethyl)-4-morpholin-4-ylthieno(3,2-d)pyrimidine] which results in increased expression of BHLHE40 mRNA (PMID 20453058)
- [PIK3CA gene mutant form results in increased susceptibility to 2-(1H-indazol-4-yl)-6-(4-methanesulfonylpiperazin-1-ylmethyl)-4-morpholin-4-ylthieno(3,2-d)pyrimidine] which results in decreased expression of BID mRNA (PMID 20453058)
- 2-(1H-indazol-4-yl)-6-(4-methanesulfonylpiperazin-1-ylmethyl)-4-morpholin-4-ylthieno(3,2-d)pyrimidine inhibits the reaction [Estradiol results in increased expression of BIRC5 protein] (PMID 33484789)
- 2-(1H-indazol-4-yl)-6-(4-methanesulfonylpiperazin-1-ylmethyl)-4-morpholin-4-ylthieno(3,2-d)pyrimidine inhibits the reaction [N-(2,3-dichloro-4-hydroxyphenyl)-1-methylcyclohexanecarboxamide results in increased expression of BIRC5 protein] (PMID 33484789)
- 2-(1H-indazol-4-yl)-6-(4-methanesulfonylpiperazin-1-ylmethyl)-4-morpholin-4-ylthieno(3,2-d)pyrimidine promotes the reaction [Fulvestrant inhibits the reaction [Estradiol results in increased expression of BIRC5 protein]] (PMID 33484789)
- 2-(1H-indazol-4-yl)-6-(4-methanesulfonylpiperazin-1-ylmethyl)-4-morpholin-4-ylthieno(3,2-d)pyrimidine promotes the reaction [Fulvestrant inhibits the reaction [N-(2,3-dichloro-4-hydroxyphenyl)-1-methylcyclohexanecarboxamide results in increased expression of BIRC5 protein]] (PMID 33484789)
- [Fulvestrant co-treated with 2-(1H-indazol-4-yl)-6-(4-methanesulfonylpiperazin-1-ylmethyl)-4-morpholin-4-ylthieno(3,2-d)pyrimidine] results in decreased expression of BIRC5 protein (PMID 33484789)
- Fulvestrant promotes the reaction [2-(1H-indazol-4-yl)-6-(4-methanesulfonylpiperazin-1-ylmethyl)-4-morpholin-4-ylthieno(3,2-d)pyrimidine inhibits the reaction [Estradiol results in increased expression of BIRC5 protein]] (PMID 33484789)
- Fulvestrant promotes the reaction [2-(1H-indazol-4-yl)-6-(4-methanesulfonylpiperazin-1-ylmethyl)-4-morpholin-4-ylthieno(3,2-d)pyrimidine inhibits the reaction [N-(2,3-dichloro-4-hydroxyphenyl)-1-methylcyclohexanecarboxamide results in increased expression of BIRC5 protein]] (PMID 33484789)
- [PIK3CA gene mutant form results in increased susceptibility to 2-(1H-indazol-4-yl)-6-(4-methanesulfonylpiperazin-1-ylmethyl)-4-morpholin-4-ylthieno(3,2-d)pyrimidine] which results in increased expression of BLNK mRNA (PMID 20453058)
- [PIK3CA gene mutant form results in increased susceptibility to 2-(1H-indazol-4-yl)-6-(4-methanesulfonylpiperazin-1-ylmethyl)-4-morpholin-4-ylthieno(3,2-d)pyrimidine] which results in decreased expression of BOK mRNA (PMID 20453058)
- [PIK3CA gene mutant form results in increased susceptibility to 2-(1H-indazol-4-yl)-6-(4-methanesulfonylpiperazin-1-ylmethyl)-4-morpholin-4-ylthieno(3,2-d)pyrimidine] which results in decreased expression of BOP1 mRNA (PMID 20453058)
- 2-(1H-indazol-4-yl)-6-(4-methanesulfonylpiperazin-1-ylmethyl)-4-morpholin-4-ylthieno(3,2-d)pyrimidine promotes the reaction [BRAF protein mutant form results in increased susceptibility to cobimetinib] (PMID 22084396)
- [PIK3CA gene mutant form results in increased susceptibility to 2-(1H-indazol-4-yl)-6-(4-methanesulfonylpiperazin-1-ylmethyl)-4-morpholin-4-ylthieno(3,2-d)pyrimidine] which results in increased expression of BRD8 mRNA (PMID 20453058)
- [PIK3CA gene mutant form results in increased susceptibility to 2-(1H-indazol-4-yl)-6-(4-methanesulfonylpiperazin-1-ylmethyl)-4-morpholin-4-ylthieno(3,2-d)pyrimidine] which results in increased expression of BTG1 mRNA (PMID 20453058)
- [PIK3CA gene mutant form results in increased susceptibility to 2-(1H-indazol-4-yl)-6-(4-methanesulfonylpiperazin-1-ylmethyl)-4-morpholin-4-ylthieno(3,2-d)pyrimidine] which results in decreased expression of C11ORF24 mRNA (PMID 20453058)
- [PIK3CA gene mutant form results in increased susceptibility to 2-(1H-indazol-4-yl)-6-(4-methanesulfonylpiperazin-1-ylmethyl)-4-morpholin-4-ylthieno(3,2-d)pyrimidine] which results in increased expression of C14ORF93 mRNA (PMID 20453058)
- [PIK3CA gene mutant form results in increased susceptibility to 2-(1H-indazol-4-yl)-6-(4-methanesulfonylpiperazin-1-ylmethyl)-4-morpholin-4-ylthieno(3,2-d)pyrimidine] which results in decreased expression of C3ORF70 mRNA (PMID 20453058)
- [PIK3CA gene mutant form results in increased susceptibility to 2-(1H-indazol-4-yl)-6-(4-methanesulfonylpiperazin-1-ylmethyl)-4-morpholin-4-ylthieno(3,2-d)pyrimidine] which results in increased expression of C6ORF141 mRNA (PMID 20453058)
- [PIK3CA gene mutant form results in increased susceptibility to 2-(1H-indazol-4-yl)-6-(4-methanesulfonylpiperazin-1-ylmethyl)-4-morpholin-4-ylthieno(3,2-d)pyrimidine] which results in decreased expression of CACYBP mRNA (PMID 20453058)
- [PIK3CA gene mutant form results in increased susceptibility to 2-(1H-indazol-4-yl)-6-(4-methanesulfonylpiperazin-1-ylmethyl)-4-morpholin-4-ylthieno(3,2-d)pyrimidine] which results in increased expression of CALCOCO1 mRNA (PMID 20453058)
- [PIK3CA gene mutant form results in increased susceptibility to 2-(1H-indazol-4-yl)-6-(4-methanesulfonylpiperazin-1-ylmethyl)-4-morpholin-4-ylthieno(3,2-d)pyrimidine] which results in decreased expression of CAPN15 mRNA (PMID 20453058)
- [PIK3CA gene mutant form results in increased susceptibility to 2-(1H-indazol-4-yl)-6-(4-methanesulfonylpiperazin-1-ylmethyl)-4-morpholin-4-ylthieno(3,2-d)pyrimidine] which results in decreased expression of CARD10 mRNA (PMID 20453058)
